PADI1: innate immunity interactions
Curated in InnateDB. Organism: Homo sapiens.

- NFKB1 (P50) physically associates with the PADI1 cis-element (CNSi) (physical association; NFKB1 DNA). chromatin immunoprecipitation assay, epidermal cell, keratinocyte, PMID 20596086
- PADI1 deiminates FLG (enzymatic reaction; PADI1 as enzyme, FLG as enzyme target). enzymatic study, PMID 21531719
- PADI1 deiminates FLG2 (enzymatic reaction; PADI1 as enzyme, FLG as enzyme target). enzymatic study, PMID 21531719